Pathway figure: Plant defense activation in response to pathogen infection
Paper: Plant-Growth-Promoting Rhizobacteria Modulate Carbohydrate Metabolism in Connection with Host Plant Defense Mechanism. Fan Su, et al. Int J Mol Sci. 2024 Feb;25(3). PMC10855160, F1
Text mining of the figure suggests these Homo sapiens genes: IRF6, DNAH5, PCBD1, DNAI1, DNAAF3, SARDH, SRL, NR1I2, ADM, YME1L1, MAPK1, MAPK3, MAPK11, MAPK12, MAPK13, MAPK14, MAPK8, MAPK9, MAPK10, SERPINB6

Caption: Schematic representation of plant defense activation in response to pathogen infection. The plant immune response is a sophisticated defense mechanism involving two primary layers: PTI and ETI. Pattern-triggered immunity inhibits the growth of most pathogens through the recognition of PAMPs by PRRs, activating signaling pathways such as Ca2+ and ROS signaling, as well as the MAPK cascade. However, certain pathogens can release pathogenic effectors to interfere with PTI, resulting in effector-triggered susceptibility. Effector-triggered immunity is initiated by the interaction of R proteins, possessing a conserved NB-LRR domain, with specific pathogenic effectors. This recognition often leads to the activation of PCD/HR at the infection site, effectively repressing the growth of pathogens once again. Both ETI and PTI engage the defense-related hormone signaling pathways, primarily SA and JA/ET, inducing downstream transcription factors. The interaction of SA- and JA/ET-dependent signaling pathways is generally considered to be antagonistically involved in the regulation of immune response to pathogens with different lifestyles. The signaling pathway involving SA is generally responsible for avoiding biotrophs or hemibiotrophs, while JA/ET-mediated defense responses are more effective against necrotrophic pathogens. Full arrows depict positive regulation, open blocks negative regulation, and broken arrows transport. Abbreviations: Ca2+—calcium; ET—ethylene; ETI—effector-triggered immunity; HR—hypersensitive response; JA—jasmonic acid; LPS—lipopolysaccharide; MAPK—mitogen-activated protein kinase; NB-LRR—nucleotide-binding leucine-rich repeat; PAMP, pathogen-associated molecular pattern; PCD—programmed cell death; PRRs—pattern recognition receptors; PTI—PAMP—triggered immunity; R—resistance; ROS—reactive oxygen species; SA—salicylic acid; SAR—systemic acquired resistance; Sec—general protein secretory; T3SS—type III secretion system; T4SS—type IV secretion system
